EC 4.2.1.150: short-chain-enoyl-CoA hydratase

Reaction catalysed:
- a short-chain (3S)-3-hydroxyacyl-CoA = a short-chain (2E)-enoyl-CoA + H2O
Other names: 3-hydroxybutyryl-CoA dehydratase; crotonase
Comments:
- The enzyme from the bacterium Clostridium acetobutylicum is part of the central fermentation pathway and plays a key role in the production of both acids and solvents.
- It is specific for short, C4-C6, chain length substrates and exhibits an extremely high turnover number for crotonyl-CoA. cf. EC 4.2.1.17 and EC 4.2.1.74.
Class: Lyases (EC 4.-.-.-) > Carbon-oxygen lyases (EC 4.2.-.-) > Hydro-lyases (EC 4.2.1.-)
Rhea reactions: a short-chain (3S)-3-hydroxyacyl-CoA = a short-chain (2E)-enoyl-CoA + H2O (RHEA:52664)
Pathways recorded on its proteins:
- Lipid metabolism; butanoate metabolism (4)

Swiss-Prot proteins (4 in 4 organisms):
- Clostridioides difficile (Peptoclostridium difficile): crt (P45361)
- Clostridium acetobutylicum (strain ATCC 824 / DSM 792 / JCM 1419 / IAM 19013 / LMG 5710 / NBRC 13948 / NRRL B-527 / VKM B-1787 / 2291 / W): crt (P52046)
- Clostridium pasteurianum: crt (P81357)
- Syntrophomonas wolfei subsp. wolfei (strain DSM 2245B / Goettingen): Swol_1936 (Q0AVM1)
